L-methionine:glyoxylate aminotransferase
KEGG reaction R00652

## Equation
L-Methionine + Glyoxylate <=> 4-Methylthio-2-oxobutanoic acid + Glycine

## Compounds
Glycine (C00037, C2H5NO2)
Glyoxylate (C00048, C2H2O3)
L-Methionine (C00073, C5H11NO2S)
4-Methylthio-2-oxobutanoic acid (C01180, C5H8O3S)

## Substrate-product pairs
L-Methionine / 4-Methylthio-2-oxobutanoic acid (RC00006)
Glycine / Glyoxylate (RC00018)

## Enzymes
methionine---glyoxylate transaminase (EC 2.6.1.73)

## Cross-references
RHEA: 22887
